MNXR154150: 9-methyl-trans-dec-2-enoyl-ACP NAD oxidoreductase A-specific

Reaction: 9-methyl-decanoyl-ACP + NADP(+) = 9-methyl-trans-dec-2-enoyl-ACP + NADPH
Not balanced or not checked.

The same reaction in each source database:
- BiGG 9MDACP (9-methyl-trans-dec-2-enoyl-ACP NAD oxidoreductase A-specific): Nicotinamide adenine dinucleotide phosphate + 9-methyl-decanoyl-ACP = H+ + Nicotinamide adenine dinucleotide phosphate - reduced + 9-methyl-trans-dec-2-enoyl-ACP
